Causal activity model. Organism: Mus musculus.

1. metallopeptidase activity, enabled by Adam17 [PMID 17169360]
   occurs in: plasma membrane [PMID 17169360]
   part of: signaling receptor ligand precursor processing [PMID 17169360]
   is causally upstream of, positive effect (+) step 2 (Epgn receptor ligand activity) [PMID 17169360]

2. receptor ligand activity, enabled by Epgn [PMID 11278323, PMID 23899604, PMID 24891618]
   occurs in: extracellular region [PMID 11278323]
   part of: epidermal growth factor receptor signaling pathway [PMID 11278323, PMID 23899604, PMID 24891618]
   directly positively regulates (+) step 3 (Egfr transmembrane receptor protein tyrosine kinase activity) [PMID 11278323, PMID 23899604]

3. transmembrane receptor protein tyrosine kinase activity, enabled by Egfr [PMID 23899604]
   occurs in: plasma membrane [PMID 15611079]
   part of: epidermal growth factor receptor signaling pathway [PMID 23899604]

Gene products: Adam17, Egfr, Epgn

Model: Epidermal growth factor receptor signaling pathway 4 (Mouse)
Sourced from: gomodel: R-HSA-177929